N-ethyl-N-(4-hydroxybutyl)nitrosamine
Rattus norvegicus, Comparative Toxicogenomics Database, MeSH C010723

N-ethyl-N-(4-hydroxybutyl)nitrosamine results in increased expression of protein:
- Aldh1a1, Cd44, Krt14 (PMID 33211169)

N-ethyl-N-(4-hydroxybutyl)nitrosamine results in increased expression of mRNA:
- Gja1, Gjb2 (PMID 7955049)

N-ethyl-N-(4-hydroxybutyl)nitrosamine results in increased phosphorylation of protein:
- H2ax (PMID 33211169)

Effects on cell and tissue processes:
- N-ethyl-N-(4-hydroxybutyl)nitrosamine results in increased mononuclear cell migration, in Urinary Bladder (PMID 33211169)
